Curated chemical-gene interactions, Comparative Toxicogenomics Database
Organism: Rattus norvegicus

Effects on cell and tissue processes:
- the compound inhibits the reaction [[(5'-(4-amino-7,7-dimethyl-2-trifluoromethyl-7H-pyrimido(4,5-b)(1,4)oxazin-6-yl)-2',3'-dihydrospiro(cyclohexane-1,1'-inden)-4-yl)acetic acid co-treated with Corn Oil] results in increased L-alanine:2-oxoglutarate aminotransferase activity], in Plasma (PMID 34987138)
- the compound results in increased negative regulation of protein kinase C signaling, in Plasma (PMID 34987138)

Compound: sotrastaurin (MeSH C543528)
